Organism: Homo sapiens
Source: HumanCyc 17.1

Steps (part 2 of 2):
3. H2O + D-myo-inositol (1,3,4,5)-tetrakisphosphate => phosphate + D-myo-inositol (1,3,4)-trisphosphate (EC 3.1.3.56)
   enzyme: inositol-1,3,4,5-tetrakisphosphate 5-phosphatase, encoded by SYNJ2; evidence: experimental, PMID 9388224. Note: General Background The signalling activities of both D-myo-inositol (1,4,5)-trisphosphate and D-myo-inositol (1,3,4,5)-tetrakisphosphate are terminated by hydrolysis of their 5-phosphate groups. The inositol polyphosphate 5-phosphatases have been subdivided into four subgroups based on their size and substrate specificity [PMID 9038219, 9838104]. Type I enzymes hydrolyze only the water soluble D-myo-inositol (1,4,5)-trisphosphate and D-myo-inositol (1,3,4,5)-tetrakisphosphate [PMID 8198557, 8006039]. Type II enzymes also accept the insoluble phospholipids 1-phosphatidyl-1D-myo-inositol 3,4,5-trisphosphate and a 1-phosphatidyl-1D-myo-inositol 4,5-bisphosphate as substrates [PMID 7721860, 7556092]. Type III enzymes hydrolyze only phosphoinositides and inositol polyphosphates that have a 3-position phosphate group, such as 1-phosphatidyl-1D-myo-inositol 3,4,5-trisphosphate [PMID 7556092]. Type IV enzymes hydrolyze 1-phosphatidyl-1D-myo-inositol 3,5-bisphosphate, 1-phosphatidyl-1D-myo-inositol 3,4,5-trisphosphate, and a 1-phosphatidyl-1D-myo-inositol 4,5-bisphosphate D-myo-inositol (1,3,4,5)-tetrakisphosphate [PMID 9038219]. They do not accept water soluble cyclitols [PMID 10764818]. About This Protein synaptojanin 2 is an isoform of synaptojanin 1, a protein found in nerve terminals, which has a broader tissue distribution. The carboxyl-terminal proline-rich regions of the two isoforms bear little homology. Expression of synaptojanin 2 in COS7 cells produced a 140-kDa protein with inositol 5'-phosphatase actvity [PMID 9388224]. CHO cells transfected with synaptojanin 1 and 2 showed different subcellular localizations for the two isoforms: synaptojanin 2 was predominantly associated with the particulate fraction, while synaptojanin 1 was mainly in the soluble fraction of cell homogenates [PMID 9388224]. Synaptojanin 2 directly and specifically interacts with Rac1 in a GTP-dependent manner [PMID 11084340]. The protein has several alternatively spliced forms [PMID 9636665]. Both amphiphysin and endophilin, two partners synaptojanin 1, bind synaptojanin 2B2, whereas only amphiphysin binds synaptojanin 2B1. synaptojanin 2B1 is localized at nerve terminals in brain and at the spermatid manchette in testis [PMID 11498538].
   enzyme: inositol-1,3,4,5-tetrakisphosphate 5-phosphatase, encoded by INPP5A; activated by Mg2+ (allosteric); inhibited by 2,3-diphosphoglycerate; evidence: experimental, PMID 8383126. Note: General Background The signalling activities of both D-myo-inositol (1,4,5)-trisphosphate and D-myo-inositol (1,3,4,5)-tetrakisphosphate are terminated by hydrolysis of their 5-phosphate groups. The inositol polyphosphate 5-phosphatases have been subdivided into four subgroups based on their size and substrate specificity [PMID 9038219, 9838104]. Type I enzymes hydrolyze only the water soluble D-myo-inositol (1,4,5)-trisphosphate and D-myo-inositol (1,3,4,5)-tetrakisphosphate [PMID 8198557, 8006039]. Type II enzymes also accept the insoluble phospholipids 1-phosphatidyl-1D-myo-inositol 3,4,5-trisphosphate and a 1-phosphatidyl-1D-myo-inositol 4,5-bisphosphate as substrates [PMID 7721860, 7556092]. Type III enzymes hydrolyze only phosphoinositides and inositol polyphosphates that have a 3-position phosphate group, such as 1-phosphatidyl-1D-myo-inositol 3,4,5-trisphosphate [PMID 7556092]. Type IV enzymes hydrolyze 1-phosphatidyl-1D-myo-inositol 3,5-bisphosphate, 1-phosphatidyl-1D-myo-inositol 3,4,5-trisphosphate, and a 1-phosphatidyl-1D-myo-inositol 4,5-bisphosphate D-myo-inositol (1,3,4,5)-tetrakisphosphate [PMID 9038219]. They do not accept water soluble cyclitols [PMID 10764818]. About This Protein Initially reported in human erythrocyte membranes, the type I inositol-1,4,5-trisphosphate 5-phosphatase was shown to be Mg+2.-dependent and inhibited by 2,3-diphospho-D-glycerate [PMID 6285891]. A human cDNA has been cloned from a brain library and expressed in E. coli [PMID 8013665]. The enzyme contains a putative C-terminal isoprenylation site (CCVVQ). Recombinant type I 5-phosphatase is a substrate of purified farnesyltransferase, suggesting therefore that the enzyme is farnesylated [PMID 8626616]. This is the most active 5-phosphatase that acts on D-myo-inositol (1,4,5)-trisphosphate and D-myo-inositol (1,3,4,5)-tetrakisphosphate [PMID 1312931, 8383126]. The HS00936 gene has been mapped to chromosomal region 10q26.3 [PMID 8808294].
   enzyme: Phosphatidylinositol 4,5-bisphosphate 5-phosphatase A, encoded by INPP5J. Note: The mammalian HS11950 gene was initially cloned from a rat brain cDNA library. The enzyme hydrolyzed phosphate at the D-5 position of D-myo-inositol (1,4,5)-trisphosphate, D-myo-inositol (1,3,4,5)-tetrakisphosphate, and a 1-phosphatidyl-1D-myo-inositol 4,5-bisphosphate, consistent with the substrate specificity of type II 5-phosphatase [PMID 10593988]. The enzyme was expressed in COS-7 cells fused to a Myc-epitope-tag and found to locate at ruffling membranes and in the cytoplasm [PMID 10593988]. An investigation of the human protein has not been performed yet.
   enzyme: inositol-1,3,4,5-tetrakisphosphate 5-phosphatase, encoded by INPP5D; inhibited by p-hydroxymercuribenzoate, 2,3-diphosphoglycerate; evidence: experimental, PMID 8769125. Note: General Background The signalling activities of both D-myo-inositol (1,4,5)-trisphosphate and D-myo-inositol (1,3,4,5)-tetrakisphosphate are terminated by hydrolysis of their 5-phosphate groups. The inositol polyphosphate 5-phosphatases have been subdivided into four subgroups based on their size and substrate specificity [PMID 9038219, 9838104]. Type I enzymes hydrolyze only the water soluble D-myo-inositol (1,4,5)-trisphosphate and D-myo-inositol (1,3,4,5)-tetrakisphosphate [PMID 8198557, 8006039]. Type II enzymes also accept the insoluble phospholipids 1-phosphatidyl-1D-myo-inositol 3,4,5-trisphosphate and a 1-phosphatidyl-1D-myo-inositol 4,5-bisphosphate as substrates [PMID 7721860, 7556092]. Type III enzymes hydrolyze only phosphoinositides and inositol polyphosphates that have a 3-position phosphate group, such as 1-phosphatidyl-1D-myo-inositol 3,4,5-trisphosphate [PMID 7556092]. Type IV enzymes hydrolyze 1-phosphatidyl-1D-myo-inositol 3,5-bisphosphate, 1-phosphatidyl-1D-myo-inositol 3,4,5-trisphosphate, and a 1-phosphatidyl-1D-myo-inositol 4,5-bisphosphate D-myo-inositol (1,3,4,5)-tetrakisphosphate [PMID 9038219]. They do not accept water soluble cyclitols [PMID 10764818]. About This Protein SHIP stand for SH2-containing inositol 5-phosphatase. The two SHIP isoforms SHIP1 and SHIP2 (encoded by HS09849 and HS09233, respectively) contain an N-terminal SH2 domain, a catalytic domain, and a C-terminal proline-rich region with consensus sites for SH3 domain interactions. Based on their substrate specificity, they are classified as type III enzymes [PMID 11274189]. The SHIP1 protein is known to associate with the activated Shc protein (which also binds to Grb2/Sos1 complexes) [PMID 8643691, 8723348] after stimulation by different receptors, including many cytokine receptors as well as B- and T-cell receptors [PMID 8874179, 11692111]. Membrane recruitment of SHIP1 is responsible for the inhibitory signals that modulate phosphatidylinositol 3-kinase (PI3K)-dependent signaling pathways [PMID 12393695]. The cDNA encoding SHIP was cloned from a human placenta library and expressed in COS-7 cells [PMID 8769125].
   enzyme: inositol-1,3,4,5-tetrakisphosphate 5-phosphatase, encoded by OCRL; evidence: experimental, PMID 7761412. Note: General Background The signalling activities of both D-myo-inositol (1,4,5)-trisphosphate and D-myo-inositol (1,3,4,5)-tetrakisphosphate are terminated by hydrolysis of their 5-phosphate groups. The inositol polyphosphate 5-phosphatases have been subdivided into four subgroups based on their size and substrate specificity [PMID 9038219, 9838104]. Type I enzymes hydrolyze only the water soluble D-myo-inositol (1,4,5)-trisphosphate and D-myo-inositol (1,3,4,5)-tetrakisphosphate [PMID 8198557, 8006039]. Type II enzymes also accept the insoluble phospholipids 1-phosphatidyl-1D-myo-inositol 3,4,5-trisphosphate and a 1-phosphatidyl-1D-myo-inositol 4,5-bisphosphate as substrates [PMID 7721860, 7556092]. Type III enzymes hydrolyze only phosphoinositides and inositol polyphosphates that have a 3-position phosphate group, such as 1-phosphatidyl-1D-myo-inositol 3,4,5-trisphosphate [PMID 7556092]. Type IV enzymes hydrolyze 1-phosphatidyl-1D-myo-inositol 3,5-bisphosphate, 1-phosphatidyl-1D-myo-inositol 3,4,5-trisphosphate, and a 1-phosphatidyl-1D-myo-inositol 4,5-bisphosphate D-myo-inositol (1,3,4,5)-tetrakisphosphate [PMID 9038219]. They do not accept water soluble cyclitols [PMID 10764818]. About This Protein Mutations linked to the disease oculocerebrorenal syndrome of Lowe (a rare X-linked disorder characterized by mental retardation, congenital cataracts, and Fanconi syndrome of the proximal renal tubules) led to the identification of the OCRL gene on the chromosomal region Xq25-26 [PMID 9048911, 8504307]. The encoded protein, which is highly homologous to HS05898 [PMID 1321346], was expressed in baculovirus-infected Sf9 insect cells and found to catalyze the reactions of a type II phospatidylinositol polyphosphate 5-phosphatase [PMID 7761412]. The OCRL protein has been found in the Golgi complex in fibroblasts [PMID 7573041] and in lysosomes in kidney proximal tubule cell lines of a patient with Lowe syndrome [PMID 9430698].
   enzyme: inositol-1,3,4,5-tetrakisphosphate 5-phosphatase, encoded by SYNJ1; evidence: experimental, PMID 8552192. Note: General Background The signalling activities of both D-myo-inositol (1,4,5)-trisphosphate and D-myo-inositol (1,3,4,5)-tetrakisphosphate are terminated by hydrolysis of their 5-phosphate groups. The inositol polyphosphate 5-phosphatases have been subdivided into four subgroups based on their size and substrate specificity [PMID 9038219, 9838104]. Type I enzymes hydrolyze only the water soluble D-myo-inositol (1,4,5)-trisphosphate and D-myo-inositol (1,3,4,5)-tetrakisphosphate [PMID 8198557, 8006039]. Type II enzymes also accept the insoluble phospholipids 1-phosphatidyl-1D-myo-inositol 3,4,5-trisphosphate and a 1-phosphatidyl-1D-myo-inositol 4,5-bisphosphate as substrates [PMID 7721860, 7556092]. Type III enzymes hydrolyze only phosphoinositides and inositol polyphosphates that have a 3-position phosphate group, such as 1-phosphatidyl-1D-myo-inositol 3,4,5-trisphosphate [PMID 7556092]. Type IV enzymes hydrolyze 1-phosphatidyl-1D-myo-inositol 3,5-bisphosphate, 1-phosphatidyl-1D-myo-inositol 3,4,5-trisphosphate, and a 1-phosphatidyl-1D-myo-inositol 4,5-bisphosphate D-myo-inositol (1,3,4,5)-tetrakisphosphate [PMID 9038219]. They do not accept water soluble cyclitols [PMID 10764818]. About This Protein Synaptojanin 1 was initially identified in nerve terminals and has been implicated in synaptic vesicle recycling [PMID 7982917, 8552192]. It is composed of three domains: a central inositol 5-phosphatase domain, a N-terminal domain homologous to the yeast protein Sac I and a C-terminal proline-rich region that was shown to interact with the SH3 domain of amphiphysin [PMID 8022809]. The protein was also shown to bind to the Epidermal growth factor receptor substrate 15 (Protein Eps15) [PMID 9428629]. A second isoform, synaptojanin 2, shares very little identity at the C-terminal domain [PMID 9388224, 9442075]. CHO cells transfected with synaptojanin 1 and 2 showed different subcellular localizations for the two isoforms: synaptojanin 2 was predominantly associated with the particulate fraction, while synaptojanin 1 was mainly in the soluble fraction of cell homogenates [PMID 9388224]. The HS08354 gene has been located in chromosome 21q22.2 [PMID 10773674].
   enzyme: inositol-1,3,4,5-tetrakisphosphate 5-phosphatase, encoded by INPP5B; evidence: experimental, PMID 1718960. Note: General Background The signalling activities of both D-myo-inositol (1,4,5)-trisphosphate and D-myo-inositol (1,3,4,5)-tetrakisphosphate are terminated by hydrolysis of their 5-phosphate groups. The inositol polyphosphate 5-phosphatases have been subdivided into four subgroups based on their size and substrate specificity [PMID 9038219, 9838104]. Type I enzymes hydrolyze only the water soluble D-myo-inositol (1,4,5)-trisphosphate and D-myo-inositol (1,3,4,5)-tetrakisphosphate [PMID 8198557, 8006039]. Type II enzymes also accept the insoluble phospholipids 1-phosphatidyl-1D-myo-inositol 3,4,5-trisphosphate and a 1-phosphatidyl-1D-myo-inositol 4,5-bisphosphate as substrates [PMID 7721860, 7556092]. Type III enzymes hydrolyze only phosphoinositides and inositol polyphosphates that have a 3-position phosphate group, such as 1-phosphatidyl-1D-myo-inositol 3,4,5-trisphosphate [PMID 7556092]. Type IV enzymes hydrolyze 1-phosphatidyl-1D-myo-inositol 3,5-bisphosphate, 1-phosphatidyl-1D-myo-inositol 3,4,5-trisphosphate, and a 1-phosphatidyl-1D-myo-inositol 4,5-bisphosphate D-myo-inositol (1,3,4,5)-tetrakisphosphate [PMID 9038219]. They do not accept water soluble cyclitols [PMID 10764818]. About This Protein The type II inositol-1,4,5-trisphosphate 5-phosphatase was the second human isoform to be isolated from platelet lysates. The cDNA was cloned and expressed in Cos7 cells and as a TrpE fusion in E. coli [PMID 1718960], and in Sf9 insect cells [PMID 7721860]. The enzyme from mouse was shown to exist in several alternative splice forms that exhibit differential localization. The gene sequence contains a C-terminal prenylation site (CHPL), suggesting that it is isoprenylated as a mechanism for membrane attachment [PMID 7721860]. It has been demonstrated that the N-terminal region is as important as the C-terminal motif in mediating membrane association.
   enzyme: inositol-1,3,4,5-tetrakisphosphate 5-phosphatase, encoded by INPPL1; evidence: experimental, PMID 9824312. Note: General Background The signalling activities of both D-myo-inositol (1,4,5)-trisphosphate and D-myo-inositol (1,3,4,5)-tetrakisphosphate are terminated by hydrolysis of their 5-phosphate groups. The inositol polyphosphate 5-phosphatases have been subdivided into four subgroups based on their size and substrate specificity [PMID 9038219, 9838104]. Type I enzymes hydrolyze only the water soluble D-myo-inositol (1,4,5)-trisphosphate and D-myo-inositol (1,3,4,5)-tetrakisphosphate [PMID 8198557, 8006039]. Type II enzymes also accept the insoluble phospholipids 1-phosphatidyl-1D-myo-inositol 3,4,5-trisphosphate and a 1-phosphatidyl-1D-myo-inositol 4,5-bisphosphate as substrates [PMID 7721860, 7556092]. Type III enzymes hydrolyze only phosphoinositides and inositol polyphosphates that have a 3-position phosphate group, such as 1-phosphatidyl-1D-myo-inositol 3,4,5-trisphosphate [PMID 7556092]. Type IV enzymes hydrolyze 1-phosphatidyl-1D-myo-inositol 3,5-bisphosphate, 1-phosphatidyl-1D-myo-inositol 3,4,5-trisphosphate, and a 1-phosphatidyl-1D-myo-inositol 4,5-bisphosphate D-myo-inositol (1,3,4,5)-tetrakisphosphate [PMID 9038219]. They do not accept water soluble cyclitols [PMID 10764818]. About This Protein SHIP stand for SH2-containing inositol 5-phosphatase. The two SHIP isoforms SHIP1 and SHIP2 (encoded by HS09849 and HS09233, respectively) contain an N-terminal SH2 domain, a catalytic domain, and a C-terminal proline-rich region with consensus sites for SH3 domain interactions. Based on their substrate specificity, they are classified as type III enzymes [PMID 11274189]. SHIP2 was identified based on its similarity to SHIP1. Particularly high levels of SHIP2 were found in human heart, skeletal muscle and placenta [PMID 9367831]. SHIP2 was shown to play a predominant role in the control of insulin sensitivity. SHIP2 gene mutations are associated with type 2 diabetes in rats and humans [PMID 12086927]. Growth factors (including epidermal growth (EGF), platelet-derived growth factor (PDGF), nerve growth factor (NGF), and insulin-like growth factor-1 (IGF-1)) as well as insulin itself stimulate tyrosine phosphorylation of the SHIP2 protein [PMID 9660833]. SHIP2 was expressed in an active form both in Escherichia coli and in COS-7 cells [PMID 9824312].
   enzyme: inositol-1,3,4,5tetrakisphosphate 5-phosphatase, encoded by INPP5J; evidence: experimental, PMID 10593988. Note: The mammalian HS11950 gene was initially cloned from a rat brain cDNA library. The enzyme hydrolyzed phosphate at the D-5 position of D-myo-inositol (1,4,5)-trisphosphate, D-myo-inositol (1,3,4,5)-tetrakisphosphate, and a 1-phosphatidyl-1D-myo-inositol 4,5-bisphosphate, consistent with the substrate specificity of type II 5-phosphatase [PMID 10593988]. The enzyme was expressed in COS-7 cells fused to a Myc-epitope-tag and found to locate at ruffling membranes and in the cytoplasm [PMID 10593988]. An investigation of the human protein has not been performed yet.
   enzyme: inositol-1,3,4,5-tetrakisphosphate 5-phosphatase, encoded by INPP5K; evidence: experimental, PMID 10753883. Note: General Background The signalling activities of both D-myo-inositol (1,4,5)-trisphosphate and D-myo-inositol (1,3,4,5)-tetrakisphosphate are terminated by hydrolysis of their 5-phosphate groups. The inositol polyphosphate 5-phosphatases have been subdivided into four subgroups based on their size and substrate specificity [PMID 9038219, 9838104]. Type I enzymes hydrolyze only the water soluble D-myo-inositol (1,4,5)-trisphosphate and D-myo-inositol (1,3,4,5)-tetrakisphosphate [PMID 8198557, 8006039]. Type II enzymes also accept the insoluble phospholipids 1-phosphatidyl-1D-myo-inositol 3,4,5-trisphosphate and a 1-phosphatidyl-1D-myo-inositol 4,5-bisphosphate as substrates [PMID 7721860, 7556092]. Type III enzymes hydrolyze only phosphoinositides and inositol polyphosphates that have a 3-position phosphate group, such as 1-phosphatidyl-1D-myo-inositol 3,4,5-trisphosphate [PMID 7556092]. Type IV enzymes hydrolyze 1-phosphatidyl-1D-myo-inositol 3,5-bisphosphate, 1-phosphatidyl-1D-myo-inositol 3,4,5-trisphosphate, and a 1-phosphatidyl-1D-myo-inositol 4,5-bisphosphate D-myo-inositol (1,3,4,5)-tetrakisphosphate [PMID 9038219]. They do not accept water soluble cyclitols [PMID 10764818]. About This Protein The cDNA encoding Skeletal muscle and Kidney-enriched Inositol Phosphatase (SKIP) was cloned and expressed in COS-7 cells [PMID 10753883]. The gene is ubiquitously expressed and especially abundant in skeletal muscle, heart, and kidney. Baculovirus-expressed recombinant protein exhibited 5-phosphatase activities toward all of the type II substrates including D-myo-inositol (1,4,5)-trisphosphate, D-myo-inositol (1,3,4,5)-tetrakisphosphate, a 1-phosphatidyl-1D-myo-inositol 4,5-bisphosphate, and 1-phosphatidyl-1D-myo-inositol 3,4,5-trisphosphate. However, affinity towards a 1-phosphatidyl-1D-myo-inositol 4,5-bisphosphate was 6-fold more than for D-myo-inositol (1,4,5)-trisphosphate [PMID 10753883]. The protein localizes to the cytosol in regions lacking actin stress fibers [PMID 10753883]. It is thought that this protein may negatively regulate the actin cytoskeleton. Alternative splicing of this gene results in two transcript variants encoding different isoforms.
   enzyme: Inositol polyphosphate 5-phosphatase K, encoded by INPP5K. Note: General Background The signalling activities of both D-myo-inositol (1,4,5)-trisphosphate and D-myo-inositol (1,3,4,5)-tetrakisphosphate are terminated by hydrolysis of their 5-phosphate groups. The inositol polyphosphate 5-phosphatases have been subdivided into four subgroups based on their size and substrate specificity [PMID 9038219, 9838104]. Type I enzymes hydrolyze only the water soluble D-myo-inositol (1,4,5)-trisphosphate and D-myo-inositol (1,3,4,5)-tetrakisphosphate [PMID 8198557, 8006039]. Type II enzymes also accept the insoluble phospholipids 1-phosphatidyl-1D-myo-inositol 3,4,5-trisphosphate and a 1-phosphatidyl-1D-myo-inositol 4,5-bisphosphate as substrates [PMID 7721860, 7556092]. Type III enzymes hydrolyze only phosphoinositides and inositol polyphosphates that have a 3-position phosphate group, such as 1-phosphatidyl-1D-myo-inositol 3,4,5-trisphosphate [PMID 7556092]. Type IV enzymes hydrolyze 1-phosphatidyl-1D-myo-inositol 3,5-bisphosphate, 1-phosphatidyl-1D-myo-inositol 3,4,5-trisphosphate, and a 1-phosphatidyl-1D-myo-inositol 4,5-bisphosphate D-myo-inositol (1,3,4,5)-tetrakisphosphate [PMID 9038219]. They do not accept water soluble cyclitols [PMID 10764818]. About This Protein The cDNA encoding Skeletal muscle and Kidney-enriched Inositol Phosphatase (SKIP) was cloned and expressed in COS-7 cells [PMID 10753883]. The gene is ubiquitously expressed and especially abundant in skeletal muscle, heart, and kidney. Baculovirus-expressed recombinant protein exhibited 5-phosphatase activities toward all of the type II substrates including D-myo-inositol (1,4,5)-trisphosphate, D-myo-inositol (1,3,4,5)-tetrakisphosphate, a 1-phosphatidyl-1D-myo-inositol 4,5-bisphosphate, and 1-phosphatidyl-1D-myo-inositol 3,4,5-trisphosphate. However, affinity towards a 1-phosphatidyl-1D-myo-inositol 4,5-bisphosphate was 6-fold more than for D-myo-inositol (1,4,5)-trisphosphate [PMID 10753883]. The protein localizes to the cytosol in regions lacking actin stress fibers [PMID 10753883]. It is thought that this protein may negatively regulate the actin cytoskeleton. Alternative splicing of this gene results in two transcript variants encoding different isoforms.
   enzyme: Type I inositol-1,4,5-trisphosphate 5-phosphatase, encoded by INPP5A. Note: General Background The signalling activities of both D-myo-inositol (1,4,5)-trisphosphate and D-myo-inositol (1,3,4,5)-tetrakisphosphate are terminated by hydrolysis of their 5-phosphate groups. The inositol polyphosphate 5-phosphatases have been subdivided into four subgroups based on their size and substrate specificity [PMID 9038219, 9838104]. Type I enzymes hydrolyze only the water soluble D-myo-inositol (1,4,5)-trisphosphate and D-myo-inositol (1,3,4,5)-tetrakisphosphate [PMID 8198557, 8006039]. Type II enzymes also accept the insoluble phospholipids 1-phosphatidyl-1D-myo-inositol 3,4,5-trisphosphate and a 1-phosphatidyl-1D-myo-inositol 4,5-bisphosphate as substrates [PMID 7721860, 7556092]. Type III enzymes hydrolyze only phosphoinositides and inositol polyphosphates that have a 3-position phosphate group, such as 1-phosphatidyl-1D-myo-inositol 3,4,5-trisphosphate [PMID 7556092]. Type IV enzymes hydrolyze 1-phosphatidyl-1D-myo-inositol 3,5-bisphosphate, 1-phosphatidyl-1D-myo-inositol 3,4,5-trisphosphate, and a 1-phosphatidyl-1D-myo-inositol 4,5-bisphosphate D-myo-inositol (1,3,4,5)-tetrakisphosphate [PMID 9038219]. They do not accept water soluble cyclitols [PMID 10764818]. About This Protein Initially reported in human erythrocyte membranes, the type I inositol-1,4,5-trisphosphate 5-phosphatase was shown to be Mg+2.-dependent and inhibited by 2,3-diphospho-D-glycerate [PMID 6285891]. A human cDNA has been cloned from a brain library and expressed in E. coli [PMID 8013665]. The enzyme contains a putative C-terminal isoprenylation site (CCVVQ). Recombinant type I 5-phosphatase is a substrate of purified farnesyltransferase, suggesting therefore that the enzyme is farnesylated [PMID 8626616]. This is the most active 5-phosphatase that acts on D-myo-inositol (1,4,5)-trisphosphate and D-myo-inositol (1,3,4,5)-tetrakisphosphate [PMID 1312931, 8383126]. The HS00936 gene has been mapped to chromosomal region 10q26.3 [PMID 8808294].
   follows step 1

Genes (15): ITPKB, ITPKA, ITPKC, IPMK, MINPP1, PTEN, SYNJ2, INPP5A, INPP5J, INPP5D, OCRL, SYNJ1, INPP5B, INPPL1, INPP5K

The pathway described above is: D-myo-inositol (1,3,4)-trisphosphate biosynthesis (part 2 of 2)
